iEC1368_DH5a: Transport
Organism: Escherichia coli DH5[alpha]
26 reactions and 8 genes.
The model file names no subsystems; reactions are grouped by the subsystem or pathway that their identifiers have in BiGG, VMH, KEGG or MetaCyc, so a group may be only a fragment of its pathway.

1. DsbA protein reoxidation reaction (aerobic)
   Periplasmic protein disulfide isomerase I (reduced) [periplasm] + Ubiquinone-8 [cytosol] => Periplasmic protein disulfide isomerase I (oxidized) [periplasm] + Ubiquinol-8 [cytosol]
   Genes: DsbA and DsbB

2. DsbA protein reoxidation reaction (anaerobic)
   Periplasmic protein disulfide isomerase I (reduced) [periplasm] + Menaquinone 8 [cytosol] => Periplasmic protein disulfide isomerase I (oxidized) [periplasm] + Menaquinol 8 [cytosol]
   Genes: DsbA and DsbB

3. 3 Nitrotyramine transport via diffusion  extracellular to periplasm
   3 Nitrotyramine [extracellular space] <=> 3 Nitrotyramine [periplasm]

4. 4 hydroxy 3 nitrophenylacetaldehyde reversible transport via proton symport  periplasm
   4 Hydroxy 3 Nitro Phenylacetaldehyde [periplasm] => 4 Hydroxy 3 Nitro Phenylacetaldehyde [cytosol]

5. 4 hydroxyphenylacetaldehyde transport
   4-Hydroxyphenylacetaldehyde [periplasm] => 4-Hydroxyphenylacetaldehyde [cytosol]

6. 3 4 dihydroxyphenylacetaldehyde transport
   3,4-Dihydroxyphenylacetaldehyde [periplasm] => 3,4-Dihydroxyphenylacetaldehyde [cytosol]

7. lipid IVa transport
   2,3,2'3'-Tetrakis(beta-hydroxymyristoyl)-D-glucosaminyl-1,6-beta-D-glucosamine 1,4'-bisphosphate [cytosol] => 2,3,2'3'-Tetrakis(beta-hydroxymyristoyl)-D-glucosaminyl-1,6-beta-D-glucosamine 1,4'-bisphosphate [periplasm]
   Genes: YhjD or MsbA

8. Lipid IVa transport via vector periplasm to extracellular
   2 3 2'3' Tetrakis beta hydroxymyristoyl D glucosaminyl 1 6 beta D glucosamine 1 4' bisphosphate [periplasm] => Periplasmic lipid A binding protein [periplasm] + 2,3,2'3'-Tetrakis(beta-hydroxymyristoyl)-D-glucosaminyl-1,6-beta-D-glucosamine 1,4'-bisphosphate [extracellular space]
   Genes: LptD and LptE

9. diphosphoethanolamine lipid IVa transport via vector periplasm to extracellular
   1' 4' bisphosphoethanolamin lipidIVa [periplasm] => 1' 4' bisphosphoethanolamin lipidIVa [extracellular space] + Periplasmic lipid A binding protein [periplasm]
   Genes: LptD and LptE

10. Phenylacetic acid transport
   Phenylacetic acid [periplasm] => Phenylacetic acid [cytosol]

11. Lipid IVa core transport via vector periplasm to extracellular
   2 3 2'3' Tetrakis beta hydroxymyristoyl D glucosaminyl 1 6 beta D glucosamine 1 4' bisphosphate [periplasm] => Periplasmic lipid A binding protein [periplasm] + 2 3 2'3' Tetrakis beta hydroxymyristoyl D glucosaminyl 1 6 beta D glucosamine 1 4' bisphosphate [extracellular space]
   Genes: LptD and LptE

12. core oligosaccharide lipid A transport via ABC system periplasm
   ATP [cytosol] + Core oligosaccharide lipid A with laurate [cytosol] + H2O [cytosol] => ADP [cytosol] + Core oligosaccharide lipid A with laurate [periplasm] + H+ [cytosol] + Phosphate [cytosol]
   Genes: MsbA

13. lipidA  A Structure  transport via ABC system  periplasm
   ATP [cytosol] + H2O [cytosol] + KDO 2 lipid A [cytosol] => ADP [cytosol] + H+ [cytosol] + KDO 2 lipid A [periplasm] + Phosphate [cytosol]
   Genes: MsbA

14. lipidA  B Structure  transport via ABC system  periplasm
   ATP [cytosol] + H2O [cytosol] + KDO 2 lipid A with laurate [cytosol] => ADP [cytosol] + H+ [cytosol] + KDO 2 lipid A with laurate [periplasm] + Phosphate [cytosol]
   Genes: MsbA

15. Lipid A transport via vector periplasm to extracellular
   KDO 2 lipid A [periplasm] => Periplasmic lipid A binding protein [periplasm] + KDO(2)-lipid (A) [extracellular space]
   Genes: LptD and LptE

16. phosphoethanolamine Lipid A transport via vector periplasm to extracellular
   Phosphoethanolamine KDO 2 lipid A [periplasm] => Periplasmic lipid A binding protein [periplasm] + Phosphoethanolamine KDO(2)-lipid (A) [extracellular space]
   Genes: LptD and LptE

17. core oligosaccharide lipid A transport via vector  periplasm to extracellular
   Core oligosaccharide lipid A with abundances [periplasm] => Periplasmic lipid A binding protein [periplasm] + Core oligosaccharide lipid A [extracellular space]
   Genes: LptD and LptE

18. O6 antigen  x4  core oligosaccharide lipid A transport  periplasm to extracellular
   O6 antigen x4 core oligosaccharide lipid A [periplasm] => Periplasmic lipid A binding protein [periplasm] + O6 antigen x4 core oligosaccharide lipid A [extracellular space]
   Genes: LptD and LptE

19. enterobacterial common antigen  x4  core oligosaccharide lipid A transport  periplasm to extracellular
   enterobacterial common antigen x4 core oligosaccharide lipid A [periplasm] => Periplasmic lipid A binding protein [periplasm] + (enterobacterial common antigen)x4 core oligosaccharide lipid A [extracellular space]
   Genes: LptD and LptE

20. arabinose modified core oligosaccharide lipid A transport via vector  periplasm to extracellular
   4 Amino 4 deoxy L arabinose modified core oligosaccharide lipid A [periplasm] => Periplasmic lipid A binding protein [periplasm] + 4-Amino-4-deoxy-L-arabinose modified core oligosaccharide lipid A [extracellular space]
   Genes: LptD and LptE

21. cold Lipid A transport via vector periplasm to extracellular
   Cold adapted KDO 2 lipid A [periplasm] => Periplasmic lipid A binding protein [periplasm] + Cold adapted KDO(2)-lipid (A) [extracellular space]
   Genes: LptD and LptE

22. lipid II flippase
   Undecaprenyl-diphospho-N-acetylmuramoyl-(N-acetylglucosamine)-L-ala-D-glu-meso-2,6-diaminopimeloyl-D-ala-D-ala [cytosol] => Undecaprenyl-diphospho-N-acetylmuramoyl-(N-acetylglucosamine)-L-ala-D-glu-meso-2,6-diaminopimeloyl-D-ala-D-ala [periplasm]
   Genes: MurJ

23. RXN-1
   Hydrogen peroxide [cytosol] + H+ [periplasm] + N4 Acetylaminobutanal [cytosol] + Ammonium [cytosol] => N Acetylputrescine [cytosol] + H2O [cytosol] + H+ [cytosol] + O2 [cytosol]
   Genes: TynA

24. RXN-10778
   H2O [cytosol] + H+ [periplasm] + O2 [cytosol] + Serotonin [cytosol] => 5-Hydroxyindoleacetaldehyde [cytosol] + Hydrogen peroxide [cytosol] + H+ [cytosol] + Ammonium [cytosol]
   Genes: TynA

25. RXN-10907
   H2O [cytosol] + H+ [periplasm] + Norepinephrine [cytosol] + O2 [cytosol] => 3,4-Dihydroxymandelaldehyde [cytosol] + Hydrogen peroxide [cytosol] + H+ [cytosol] + Ammonium [cytosol]
   Genes: TynA

26. RXN-1401
   H2O [cytosol] + H+ [periplasm] + O2 [cytosol] + Tryptamine cytosol [cytosol] => Hydrogen peroxide [cytosol] + H+ [cytosol] + Indole 3 acetaldehyde [cytosol] + Ammonium [cytosol]
   Genes: TynA